gon (ZFIN:ZDB-GENE-070117-2092)
Organism: Danio rerio
Type: Gene Ontology causal activity model

Annotated activities:
- ZDB-GENE-070117-2092 acts causally upstream of or within central nervous system maturation [mutant phenotype: PMID 9007242]